Equation: N-{alpha-Glc-(1->3)-alpha-Man-(1->2)-alpha-Man-(1->2)-alpha-Man-(1->3)-[alpha-Man-(1->2)-alpha-Man-(1->3)-[alpha-Man-(1->2)-alpha-Man-(1->6)]-alpha-Man-(1->6)]-beta-Man-(1->4)-beta-GlcNAc-(1->4)-beta-GlcNAc}-L-asparaginyl-[protein] + H2O = alpha-D-glucosyl-(1->3)-D-mannopyranose + N(4)-{alpha-D-Man-(1->2)-alpha-D-Man-(1->3)-[alpha-D-Man-(1->2)-alpha-D-Man-(1->3)-[alpha-D-Man-(1->2)-alpha-D-Man-(1->6)]-alpha-D-Man-(1->6)]-beta-D-Man-(1->4)-beta-D-GlaNAc-(1->4)-beta-D-GlcNAc}-L-asparaginyl-[protein] (N-glucan mannose isomer 8A1,2,3B1,2)
Left side:
- N-{alpha-Glc-(1->3)-alpha-Man-(1->2)-alpha-Man-(1->2)-alpha-Man-(1->3)-[alpha-Man-(1->2)-alpha-Man-(1->3)-[alpha-Man-(1->2)-alpha-Man-(1->6)]-alpha-Man-(1->6)]-beta-Man-(1->4)-beta-GlcNAc-(1->4)-beta-GlcNAc}-L-asparaginyl-[protein]: GENERIC:14010; reactive part N(4)-(alpha-D-Glc-(1->3)-alpha-D-Man-(1->2)-alpha-D-Man-(1->2)-alpha-D-Man-(1->3)-[alpha-D-Man-(1->2)-alpha-D-Man-(1->3)-[alpha-D-Man-(1->2)-alpha-D-Man-(1->6)]-alpha-D-Man-(1->6)]-beta-D-Man-(1->4)-beta-D-GlcNAc-(1->4)-beta-D-GlcNAc)-L-Asn residue (CHEBI:59080)
- H2O [water]: CHEBI:15377; formula H2O, charge 0; SMILES O
Right side:
- alpha-D-glucosyl-(1->3)-D-mannopyranose [α-D-glucosyl-(1→3)-D-mannopyranose]: CHEBI:52996; formula C12H22O11, charge 0; SMILES OC[C@H]1O[C@H](O[C@H]2[C@H](O)[C@@H](CO)OC(O)[C@H]2O)[C@H](O)[C@@H](O)[C@@H]1O
- N(4)-{alpha-D-Man-(1->2)-alpha-D-Man-(1->3)-[alpha-D-Man-(1->2)-alpha-D-Man-(1->3)-[alpha-D-Man-(1->2)-alpha-D-Man-(1->6)]-alpha-D-Man-(1->6)]-beta-D-Man-(1->4)-beta-D-GlaNAc-(1->4)-beta-D-GlcNAc}-L-asparaginyl-[protein] (N-glucan mannose isomer 8A1,2,3B1,2): GENERIC:14011; reactive part N-{alpha-D-Man-(1->2)-alpha-D-Man-(1->3)-[alpha-D-Man-(1->2)-alpha-D-Man-(1->3)-[alpha-D-Man-(1->2)-alpha-D-Man-(1->6)]-alpha-D-Man-(1->6)]-beta-D-Man-(1->4)-beta-D-GlcNAc-(1->4)-beta-D-GlcNAc}-Asn residue (CHEBI:60627)
Reaction SMILES (left to right): *N[C@@H](CC(=O)N[C@@H]1O[C@H](CO)[C@@H](O[C@@H]2O[C@H](CO)[C@@H](O[C@@H]3O[C@H](CO[C@H]4O[C@H](CO[C@H]5O[C@H](CO)[C@@H](O)[C@H](O)[C@@H]5O[C@H]5O[C@H](CO)[C@@H](O)[C@H](O)[C@@H]5O)[C@@H](O)[C@H](O[C@H]5O[C@H](CO)[C@@H](O)[C@H](O)[C@@H]5O[C@H]5O[C@H](CO)[C@@H](O)[C@H](O)[C@@H]5O)[C@@H]4O)[C@@H](O)[C@H](O[C@H]4O[C@H](CO)[C@@H](O)[C@H](O)[C@@H]4O[C@H]4O[C@H](CO)[C@@H](O)[C@H](O)[C@@H]4O[C@H]4O[C@H](CO)[C@@H](O)[C@H](O[C@H]5O[C@H](CO)[C@@H](O)[C@H](O)[C@H]5O)[C@@H]4O)[C@@H]3O)[C@H](O)[C@H]2NC(C)=O)[C@H](O)[C@H]1NC(C)=O)C(*)=O.[H]O[H]>>OC[C@H]1O[C@H](O[C@H]2[C@H](O)[C@@H](CO)OC(O)[C@H]2O)[C@H](O)[C@@H](O)[C@@H]1O.*N[C@@H](CC(=O)N[C@@H]1O[C@H](CO)[C@@H](O[C@@H]2O[C@H](CO)[C@@H](O[C@@H]3O[C@H](CO[C@H]4O[C@H](CO[C@H]5O[C@H](CO)[C@@H](O)[C@H](O)[C@@H]5O[C@H]5O[C@H](CO)[C@@H](O)[C@H](O)[C@@H]5O)[C@@H](O)[C@H](O[C@H]5O[C@H](CO)[C@@H](O)[C@H](O)[C@@H]5O[C@H]5O[C@H](CO)[C@@H](O)[C@H](O)[C@@H]5O)[C@@H]4O)[C@@H](O)[C@H](O[C@H]4O[C@H](CO)[C@@H](O)[C@H](O)[C@@H]4O[C@H]4O[C@H](CO)[C@@H](O)[C@H](O)[C@@H]4O)[C@@H]3O)[C@H](O)[C@H]2NC(C)=O)[C@H](O)[C@H]1NC(C)=O)C(*)=O
Status: approved, chemically balanced.

Enzymes curated in Swiss-Prot (5 proteins, 5 organisms):
- Homo sapiens (Human): MANEA (Q5SRI9; experimental; PMID:15677381, PMID:15760709)
- Rattus norvegicus (Rat): Manea (Q5GF25; experimental; PMID:15677381)
- Mus musculus (Mouse): Manea (Q6NXH2; by similarity)
- Pongo abelii (Sumatran orangutan) (Pongo pygmaeus abelii): MANEA (Q5RD93; by similarity)
- Xenopus laevis (African clawed frog): manea (Q6DE40; by similarity)

Literature: PMID:15677381, PMID:3818665, PMID:8106437, PMID:2407194, PMID:19181540, PMID:9361017, PMID:15760709

Enzyme classification: EC 3.2.1.130, glycoprotein endo-alpha-1,2-mannosidase
Gene Ontology function: GO:0004569 glycoprotein endo-alpha-1,2-mannosidase activity
Cross-references: MetaCyc 3.2.1.130-RXN
Rhea entry RHEA:54824.
